Reaction: (E)-2,2',5,5'-tetrahydroxy-6H,6'H-(3,3'-bipyridinylidene)-6,6'-dione + 3 H(+) + NADPH = NADP(+) + 3,3'-bipyridine-2,2',5,5',6,6'-hexol
Mass and charge balanced.
Compounds:
- (E)-2,2',5,5'-tetrahydroxy-6H,6'H-(3,3'-bipyridinylidene)-6,6'-dione (MNXM1372589; chebi:64998), C10H4N2O6, charge -2, SMILES O=C1N=C([O-])/C(=C2\C=C(O)C(=O)N=C2[O-])C=C1O
- H(+) (MNXM1; mnx:PROTON), H, charge 1, SMILES [H+]
- NADPH (MNXM738702; chebi:57783), C21H26N7O17P3, charge -4, SMILES NC(=O)C1=CN([C@@H]2O[C@H](COP(=O)([O-])OP(=O)([O-])OC[C@H]3O[C@@H](N4C=NC5=C4N=CN=C5N)[C@H](OP(=O)([O-])[O-])[C@@H]3O)[C@@H](O)[C@H]2O)C=CC1
- NADP(+) (MNXM5; chebi:58349), C21H25N7O17P3, charge -3, SMILES NC(=O)C1=CC=C[N+]([C@@H]2O[C@H](COP(=O)([O-])OP(=O)([O-])OC[C@H]3O[C@@H](N4C=NC5=C4N=CN=C5N)[C@H](OP(=O)([O-])[O-])[C@@H]3O)[C@@H](O)[C@H]2O)=C1
- 3,3'-bipyridine-2,2',5,5',6,6'-hexol (MNXM97073; chebi:64999), C10H8N2O6, charge 0, SMILES OC1=NC(O)=C(O)C=C1C1=CC(O)=C(O)N=C1O

The same reaction in each source database:
- KEGG: 3,3'-Bipyridine-2,2',5,5',6,6'-hexol + NADP+ <=> Blue pigment + NADPH + H+
- Rhea: 3,3'-bipyridine-2,2',5,5',6,6'-hexol + NADP(+) = (E)-2,2',5,5'-tetrahydroxy-6H,6'H-(3,3'-bipyridinylidene)-6,6'-dione + NADPH + 3 H(+)

Names: 3,3'-bipyridine-2,2',5,5',6,6'-hexol:NADP+ 11-oxidoreductase; nicotine blue oxidoreductase
EC numbers: 1.1.1.328 (nicotine blue oxidoreductase)
Source identifiers: KEGG R10132, Rhea 34027
MetaNetX MNXR197564
